3 reactions in ModelSEED biochemistry, ordered through shared intermediates.

1. rxn05025 | 2-alpha-D-glucosyl-D-glucose:phosphate beta-D-glucosyltransferase | Phosphate + 2-alpha-D-Glucosyl-D-glucose <=> D-Glucose + beta-D-Glucose 1-phosphate | EC 2.4.1.230; dG'0 2.0 +/- 0.6 kcal/mol (eQuilibrator)
2. rxn01967 | beta-D-Glucose 1-phosphate 1,6-phosphomutase | beta-D-Glucose 1-phosphate <=> beta-D-Glucose 6-phosphate | EC 5.4.2.6; dG'0 -1.7 +/- 0.6 kcal/mol (openTECR)
3. rxn15665 | 2-alpha-D-glucosyl-D-glucose:phosphate beta-D-glucosyltransferase | Phosphate + 2-alpha-D-Glucosyl-D-glucose <=> beta-D-Glucose 1-phosphate + alpha-D-Glucose | EC 2.4.1.230; dG'0 2.1 +/- 0.5 kcal/mol (eQuilibrator)

These steps belong to the MetaCyc pathway kojibiose degradation.
Classes: Sugar Degradation; Carbohydrate Degradation; Degradation/Utilization/Assimilation